forebrain generation of neurons enabled by fgf22 Drer
Organism: Danio rerio
Type: Gene Ontology causal activity model

Steps, upstream to downstream:
1. activity of fgf22 [mutant phenotype: PMID 37783119]
   is causally upstream of or within forebrain generation of neurons [mutant phenotype: PMID 37783119]
2. activity of fgf22 [mutant phenotype: PMID 37783119]
   is causally upstream of or within step 3 (gliogenesis) [mutant phenotype: PMID 37783119]
3. gliogenesis
   occurs in: forebrain [PMID 37783119]
4. activity of fgfr2 [mutant phenotype: PMID 37783119]
   is causally upstream of or within forebrain generation of neurons [mutant phenotype: PMID 37783119]
5. activity of fgfr2 [mutant phenotype: PMID 37783119]
   is causally upstream of or within step 6 (gliogenesis) [mutant phenotype: PMID 37783119]
6. gliogenesis
   occurs in: forebrain [PMID 37783119]

Gene products: fgf22, fgfr2